Curated chemical-gene interactions, Comparative Toxicogenomics Database
Organism: organism not stated

Interactions in context:
- the compound binds to and results in increased activity of PPARA protein (PMID 15655531)
- the compound binds to and results in increased activity of PPARG protein (PMID 15655531)

Compound: ragaglitazar (MeSH C432703)
